Caption: Pathway diagram of the protective effect and mechanism of mitochondrial SIRT4 on retinal I/R injury by mediating lipid metabolism and mitochondrial function. The image was created using BioRender software (BioRender.com)
Paper: SIRT4 Alleviates Retinal Ischemia-Reperfusion Injury Via Mediating Astrocytes Lipid Metabolism and Mitochondrial Function. Hongdou Luo, et al. Invest Ophthalmol Vis Sci. 2026 Jun;67(6). PMC13313218, F7
Pathway figure: Pathway diagram of the protective effect and mechanism of mitochondrial SIRT4 on retinal I/R injury by mediating lipid metabolism and mitochondrial function
